N3-fumaramoyl-L-2,3-diaminopropanoate (cpd26036) in ModelSEED biochemistry

formula C7H9N2O5, charge -1, mass 202.0; SMILES [NH3+][C@@H](CNC(=O)/C=C/C(=O)[O-])C(=O)[O-]; InChIKey FYPSRFSOOLJBNE-QPHDTYRISA-M

Synonyms: (2E)-4-[[(2S)-2-amino-2-carboxyethyl]amino]-4-oxobut-2-enoate; (2E)-4-{[(2S)-2-azaniumyl-2-carboxylatoethyl]amino}-4-oxobut-2-enoate; N-3-fumaroyl-(S)-2,3-diaminopropanoate; N-3-fumaroyl-L-2,3-diaminopropanoate; N(3)-fumaroyl-(S)-2,3-diaminopropanoate; N3-fumaramoyl-L-2,3-diaminopropanoic acid; Nbeta-fumaroyl-2,3-diaminopropanoate; Nbeta-fumaroyl-DAP

MetaCyc CPD0-1237; ChEBI 84330

Formed in:
- ATP + Fumarate + L-2,3-Diaminopropionate <=> PPi + AMP + N3-fumaramoyl-L-2,3-diaminopropanoate (rxn46045, EC 6.3.2.46)
Consumed in:
- H2O + ATP + L-Glutamine + N3-fumaramoyl-L-2,3-diaminopropanoate <=> PPi + AMP + L-Glutamate + H+ + 3-{[(2E)-4-amino-4-oxobut-2-enoyl]amino}-L-alanine (rxn45084)